Disulfoton
organism not stated, Comparative Toxicogenomics Database, MeSH D004222

Disulfoton results in decreased activity of protein:
- ACHE (PMID 21251949)
